Organism: Acidobacterium capsulatum (strain ATCC 51196 / DSM 11244 / BCRC 80197 / JCM 7670 / NBRC 15755 / NCIMB 13165 / 161)

Sub-pathway: (S)-tetrahydrodipicolinate from L-aspartate
Step 3 of 4: 4-hydroxy-tetrahydrodipicolinate synthase, gene dapA (ACP_1467), UniProt C1F658, EC 4.3.3.7
  L-aspartate 4-semialdehyde + pyruvate = (2S,4S)-4-hydroxy-2,3,4,5-tetrahydrodipicolinate + H2O + H(+) [RHEA:34171]
  Location: Cytoplasm
  Evidence for the pathway: by sequence model

Pathway: L-lysine biosynthesis via DAP pathway (amino-acid biosynthesis) in Acidobacterium capsulatum (strain ATCC 51196 / DSM 11244 / BCRC 80197 / JCM 7670 / NBRC 15755 / NCIMB 13165 / 161).
